# Pigr, polymeric immunoglobulin receptor (Rattus norvegicus)

Lipid-related gene in the LIPID MAPS Proteome Database (LMP012460). Gene ID 25046. UniProt P15083.

Synonyms: pIgA-R; RNPIGR2;
Map Location: 13q13
Summary: contains a trinucleotide repeat-rich fragment in the 3' untranslated region that may regulate gene expression [RGD, Feb 2006]
Function: This receptor binds polymeric IgA and IgM at the basolateral surface of epithelial cells. The complex is then transported across the cell to be secreted at the apical surface. During this process a cleavage occurs that separates the extracellular (known as the secretory component) from the transmembrane segment.
Similarity: Contains 5 Ig-like V-type (immunoglobulin-like) domains
Subcellular Location: Cell membrane; Single-pass type I membrane protein.
Subcellular Location: Secretory component: Secreted.
KEGG pathways: Intestinal immune network for IgA production
GO function: epidermal growth factor receptor binding (IPI)
GO component: extracellular region (IEA); integral component of membrane (IEA); plasma membrane (IEA); recycling endosome membrane (IDA); transport vesicle (IDA)
Domains: Immunoglobulin V-set domain; Immunoglobulin subtype; Immunoglobulin-like domain; Immunoglobulin-like fold